# Neuroendocrine secretory protein 55 (gene GNAS, UniProt O95467, HMDBP10802, locus 20q13.3); also called GPIPIRRH peptide, LHAL tetrapeptide, NESP55

Organism: Homo sapiens
Location: Secreted; Cytoplasmic vesicle; secretory vesicle
General function: Involved in female pregnancy
Domains: NESP55 (PF06390)

## Associated metabolites
Keratan

## References
PMID 14702039, PMID 11067869, PMID 11294659, PMID 11029463, PMID 12858292, PMID 12727968, PMID 14561710, PMID 15800843, PMID 15592469, PMID 10749992, PMID 9860993, PMID 10729789